OptFlux repository model iJK849: genome-scale metabolic model of an organism that the file does not name

The model has 850 reactions, 1378 metabolites and 0 genes. Metabolites by compartment: cytosol 975, compartment p 201, mitochondrion 179, compartment x 13, thylakoid lumen 10.

Subsystems (reactions, genes):
- Reactions with no subsystem: 360, 0
- pyrimidine: 60, 0
- purine: 29, 0
- Terpenoid backbone synthesis: 25, 0
- Exchange and demand reactions: 24, 0
- Glycolysis: 19, 0
- Porphyrin and chlorophyll metabolism: 18, 0
- Valine, leucine and isoleucine degradation: 16, 0
- glycerolipid: 15, 0
- lysine degradation: 14, 0
- purine de novo synthesis: 14, 0
- Folate: 13, 0
- Pantothenate and coa biosynthesis: 12, 0
- Riboflavin metabolism: 12, 0
- TCA cycle I (prokaryotic): 10, 0
- glycerophospholipid metabolism: 9, 0
- valine, leucine, isoleucine biosynthesis: 8, 0
- tetrahydrofolate biosynthesis: 8, 0
- Glutathione: 7, 0
- Pentose phosphate pathway, non-oxidative phase: 7, 0
- leucine biosynthesis: 7, 0
- NAD biosynthesis I (from aspartate): 6, 0
- cysteine and methionine: 6, 0
- arginine and proline metabolism: 5, 0
- valine: 5, 0
- lysine biosynthesis: 5, 0
- Glycolysis/Gluconeogenesis: 4, 0
- photorespiration: 4, 0
- N-assim: 4, 0
- tyrosine: 4, 0
- C-fixation: 3, 0
- Glycolysis, C-fixation: 3, 0
- C-fixation (Rubp regeneration): 3, 0
- C4: 3, 0
- OPP: 3, 0
- threonine and glycine: 3, 0
- serine biosynthesis: 3, 0
- phosphatidylcholine: 3, 0
- C-fixation, Pentose phosphate pathway, non-oxidative phase: 2, 0
- Glycolysis IV: 2, 0
- glutamine synthesis: 2, 0
- glycine metabolism: 2, 0
- Anaplerotic: 2, 0
- asparagine: 2, 0
- phytol salvage pathway: 2, 0
- OPP, Pentose phosphate pathway, oxidative phase: 2, 0
- Entner-Douderoff: 2, 0
- One carbon pool by folate: 2, 0
- folate transformations: 2, 0
- urea cycle: 2, 0
- glutamate catabolism: 2, 0
- threonine synthesis: 2, 0
- ornithine, proline metabolism: 2, 0
- phosphoketolase pathway: 2, 0
- glyoxylate: 2, 0
- arginine and proline metabolism, amino acid degradation: 2, 0
- shikimate: 2, 0
- folate: 2, 0
- amino sugar and nucleotide sugar metabolism, galactose metabolism: 2, 0
- phenylalanine degradation: 2, 0
- Nicotinate and nicotinamide metabolism: 1, 0
- C-fixation Calvin cycle: 1, 0
- Pentose phosphate pathway: 1, 0
- C-fixation, Pentose phosphate pathway, oxidative phase: 1, 0
- C-fixation, Pentose phosphate pathway: 1, 0
- Glycolysis/Gluconeogenesis, Pentose Phosphate, Starch metab.: 1, 0
- Glycolysis, C-fixation, pyruvate, purine metab.: 1, 0
- CAM, gluconeogenesis: 1, 0
- glutamate synthesis: 1, 0
- Folate, tetrahydrofolate: 1, 0
- FA synthesis: 1, 0
- Possibly beta-oxidation of polyunsaturated fatty acids: 1, 0
- methionine degradation, DNA methylation: 1, 0
- Pentose phosphate pathway, oxidative phase, glutathione: 1, 0
- Transfer: 1, 0
- Anaplerotic, CCM, CAM: 1, 0
- Anaplerotic, CAM: 1, 0
- glycolysis, TCA, AA, pyruvate metab.: 1, 0
- glycolysis, TCA, pyruvate metab.: 1, 0
- TCA, glyoxylate: 1, 0
- TCA, glyoxylate, C-fixation: 1, 0
- TCA, OPP: 1, 0
- Amino acid metabolism, fumarate: 1, 0
- TCA, pyruvate, glyoxylate, c-fixation, CAM: 1, 0
- serine, photorespiration: 1, 0
- folate transformations, glycine, photorespiration: 1, 0
- Pyruvate, gluconeogenesis?: 1, 0
- nitrogen metabolism, alanine and proline, urea cycle: 1, 0
- glycine: 1, 0
- threonine metab: 1, 0
- serine degradation: 1, 0
- glycine cleavage: 1, 0
- malate, C4: 1, 0
- first commited step for pyrimidines: 1, 0
- arginine: 1, 0
- urea cycle, arginine: 1, 0
- ornithine: 1, 0
- arginine and proline metabolism, amino acid degradation, glutathione: 1, 0
- arginine and proline metabolism, cysteine and methionine metabolism: 1, 0
- lysine, homoserine: 1, 0
- tryptophan synthesis: 1, 0
- sulfur metabolism: 1, 0
- cysteine biosynthesis: 1, 0
- Valine, Pantothenate and coa biosynthesis: 1, 0
- histidine synthesis: 1, 0
- methionine synthesis: 1, 0
- PRPP Synthesis, purine de novo synthesis: 1, 0
- Glycine, One carbon pool by folate: 1, 0
- Formate oxidation: 1, 0
- tetrahydrobiopterin: 1, 0
- purine degradation: 1, 0
- Chrysolaminaran biosynthesis: 1, 0

Biomass reaction Includes growth-associated ATP maintenance: aa [cytosol] + 0.0056 chla [compartment p] + lipid [cytosol] + 0.15 chrys [cytosol] + 0.000903 DNA [cytosol] + 0.001 rna [cytosol] + 29.89 ATP C10H12N5O13P3 [cytosol] + 29.89 H2O [cytosol] => 29.89 ADP C10H12N5O10P2 [cytosol] + 29.89 Phosphate [cytosol] + 29.89 H+ [cytosol]